Pathway figure: Mechanism of plant respond to cold stress through various hormone signaling pathways
Paper: Unraveling the signaling pathways of plant cold stress: current insights and future directions. Chen Peng, et al. Front Plant Sci. 2025;16(NA). PMC12505672, F6
Automatic matches of the figure's words to Homo sapiens gene names (unchecked): CCR1, NPR1, ICE1, BIN2

Caption: The mechanism of plant respond to cold stress through various hormone signaling pathways. Cold stress activates multiple hormone pathways, including ethylene (ET), salicylic acid (SA), methionine (MT), abscisic acid (ABA), jasmonic acid (JA), brassinosteroid (BR), gibberellin (GA), lactone (SL), and cytokinin (CK). Each pathway perceives signals through its specific receptors (such as ETR1/2, EDS1, PMTR1, PYR/PYL, COI1, BRI1, GID1s, DWARF14, AHKs) and transmits them through intermediate components (such as CTR1/2, NPR1, PP2Cs, SnRK2s, JAZ, BSU1, DELLA, SMAXLs, AHPs), ultimately converging to transcription factors (such as ICE1, CBFs) to activate CORs expression and affect plant cold tolerance
